Compound: Geniposide pentaacetate
KEGG compound C11639
Also called: Pentaacetyl geniposide

Properties:
  Formula: C27H34O15
  Exact mass: 598.1898
  Mol weight: 598.5499

Cross-references:
  CAS: 49776-64-9
  PubChem: 13804
  ChEBI: 5300
  NIKKAJI: J2.121.727A
